Pathway: S-adenosyl-L-methionine biosynthesis
Organism: Mycolicibacterium paratuberculosis (strain ATCC BAA-968 / K-10) (Mycobacterium paratuberculosis)

Class: Amino-acid biosynthesis

Sub-pathway: S-adenosyl-L-methionine from L-methionine
Step 1 of 1: S-adenosylmethionine synthase, gene metK (MAP_1126), UniProt Q741G5, EC 2.5.1.6
  L-methionine + ATP + H2O = S-adenosyl-L-methionine + phosphate + diphosphate [RHEA:21080]
  Cofactors: Mg(2+), K(+)
  Location: Cytoplasm
  Function: Catalyzes the formation of S-adenosylmethionine (AdoMet) from methionine and ATP. The overall synthetic reaction is composed of two sequential steps, AdoMet formation and the subsequent tripolyphosphate hydrolysis which occurs prior to release of AdoMet from the enzyme.
  Evidence for the pathway: by sequence model
